A KEGG ortholog group

Name of this ortholog: archaeal flagellar protein FlaE
KEGG ortholog K07328
Symbol: flaE
